MNXR202955: reaction in the MetaNetX namespace

Reaction: 3'-deoxyinosine + NH4(+) = H(+) + cordycepin + H2O
Mass and charge balanced.

The same reaction in each source database:
- Rhea 79047: cordycepin + H2O + H(+) = 3'-deoxyinosine + NH4(+)
